C3 acid pathway in Solanum tuberosum (Potato)

Class: Photosynthesis

Member: Phosphoenolpyruvate carboxylase, gene PPC1, UniProt P29196, EC 4.1.1.31
  oxaloacetate + phosphate = phosphoenolpyruvate + hydrogencarbonate [RHEA:28370]
  Cofactors: Mg(2+)
  Regulation: By light-reversible phosphorylation.
  Location: Cytoplasm
